Equation: (R)-S-lactoylglutathione = methylglyoxal + glutathione
Participants:
- (R)-S-lactoylglutathione [(R)-S-lactoylglutathionate(1−)]: CHEBI:57474; formula C13H20N3O8S, charge -1; SMILES C[C@@H](O)C(=O)SC[C@H](NC(=O)CC[C@H]([NH3+])C(=O)[O-])C(=O)NCC(=O)[O-]
- methylglyoxal: CHEBI:17158; formula C3H4O2, charge 0; SMILES CC(=O)C=O
- glutathione [glutathionate(1−)]: CHEBI:57925; formula C10H16N3O6S, charge -1; SMILES [NH3+][C@@H](CCC(=O)N[C@@H](CS)C(=O)NCC(=O)[O-])C(=O)[O-]
Reaction SMILES (left to right): C[C@@H](O)C(=O)SC[C@H](NC(=O)CC[C@H]([NH3+])C(=O)[O-])C(=O)NCC(=O)[O-]>>[H]C(=O)C(C)=O.[NH3+][C@@H](CCC(=O)N[C@@H](CS)C(=O)NCC(=O)[O-])C(=O)[O-]
Status: approved, chemically balanced.

Enzymes curated in Swiss-Prot (30 proteins, 27 organisms):
- Escherichia coli (strain K12): gloA (P0AC81; experimental; PMID:10913283)
- Glycine max (Soybean) (Glycine hispida): GLXI (Q9ZS21; experimental; PMID:10666306)
- Homo sapiens (Human): GLO1 (Q04760; physiological direction right-to-left; experimental; PMID:20454679, PMID:23122816, PMID:9705294)
- Mus musculus (Mouse): Glo1 (Q9CPU0; physiological direction right-to-left; experimental; PMID:18695250)
- Oryza sativa subsp. japonica (Rice): GLYI-11 (Q948T6; experimental; PMID:11139585)
- Rattus norvegicus (Rat): Glo1 (Q6P7Q4; physiological direction right-to-left; experimental; PMID:8719777)
- Saccharomyces cerevisiae (strain ATCC 204508 / S288c) (Baker's yeast): GLO1 (P50107; experimental; PMID:11050082, PMID:8824231)
- Schizosaccharomyces pombe (strain 972 / ATCC 24843) (Fission yeast): glo1 (Q09751; physiological direction right-to-left; experimental; PMID:11859360, PMID:15042280)
- Arabidopsis thaliana (Mouse-ear cress): GLX1 (O65398; by similarity); At1g08110 (Q8H0V3); At1g67280 (Q8W593); DJ1D (Q9M8R4)
- Brassica juncea (Indian mustard) (Sinapis juncea): GLY I (O04885)
- Brassica oleracea var. gemmifera (Brussel sprouts): (Q39366)
- Cicer arietinum (Chickpea) (Garbanzo): (O49818)
- Escherichia coli O157:H7: gloA (P0AC82)
- Haemophilus influenzae (strain ATCC 51907 / DSM 11121 / KW20 / Rd): gloA (P44638)
- Macaca fascicularis (Crab-eating macaque) (Cynomolgus monkey): GLO1 (Q4R5F2; physiological direction right-to-left; by similarity)
- Neisseria meningitidis serogroup A / serotype 4A (strain DSM 15465 / Z2491): gloA (P0A0T2)
- Neisseria meningitidis serogroup B (strain ATCC BAA-335 / MC58): gloA (P0A0T3)
- Pinus strobus (Eastern white pine): (P84719; by similarity)
- Pseudomonas aeruginosa (strain ATCC 15692 / DSM 22644 / CIP 104116 / JCM 14847 / LMG 12228 / 1C / PRS 101 / PAO1): gloA (Q9HU72)
- Pseudomonas putida (Arthrobacter siderocapsulatus): gloA (P16635)
- Salmonella typhi: gloA (P0A1Q3)
- Salmonella typhimurium (strain LT2 / SGSC1412 / ATCC 700720): gloA (P0A1Q2)
- Shigella flexneri: gloA (P0AC83)
- Solanum lycopersicum (Tomato) (Lycopersicon esculentum): GLX1 (Q42891)
- Synechocystis sp. (strain ATCC 27184 / PCC 6803 / Kazusa): gloA (Q55595)
- Vibrio cholerae serotype O1 (strain ATCC 39315 / El Tor Inaba N16961): gloA (Q9KT93)
- Vibrio parahaemolyticus serotype O3:K6 (strain RIMD 2210633): gloA (P46235)

Literature: PMID:4574550, PMID:14841219

Enzyme classification: EC 4.4.1.5, lactoylglutathione lyase
Gene Ontology function: GO:0004462 lactoylglutathione lyase activity
Cross-references: EcoCyc GLYOXI-RXN; M-CSA M0032; Reactome R-HSA-5694071.4; MetaCyc GLYOXI-RXN; KEGG R02530
Rhea entry RHEA:19069.
